MNXR133476: alcohol dehydrogenase [NAD(P)+]

Reaction: pentan-1-ol (MNXM12601) + NADP(+) (MNXM5) = H(+) (MNXM1) + pentanal (MNXM730613) + NADPH (MNXM738702)
Mass and charge balanced.
EC numbers: 1.1.1; 1.1.1.2 (alcohol dehydrogenase (NADP(+))); 1.1.1.21 (aldose reductase); 1.1.1.71 (alcohol dehydrogenase [NAD(P)(+)])

The same reaction in each source database:
- SABIO-RK 7788: H+ + NADPH + 1-Pentanal = NADP+ + 1-Pentanol
- ModelSEED rxn36312 (alcohol dehydrogenase [NAD(P)+]; ALCOHOL-DEHYDROGENASE-NADP+-RXN.c.metaexp.CPD-9053_NADP_NADPH_PENTANOL; alcohol dehydrogenase [NAD(P)]; alcohol:NAD(P)+ oxidoreductase; aldehyde reductase (NADPH/NADH); retinal reductase): NADP + 1-Pentanol = NADPH + H+ + pentanal
